An enzyme

Reaction:
leukotriene A4 + H2O = leukotriene B4

Reactions in KEGG:
Leukotriene A4 + H2O <=> Leukotriene B4 (R03057)

Substrates:
leukotriene A4; H2O

Products:
leukotriene B4

Pathways:
Arachidonic acid metabolism (map00590)
Metabolic pathways (map01100)

The enzyme described above: leukotriene-A4 hydrolase
EC 3.3.2.6
Class: Hydrolases > Acting on ether bonds > Ether hydrolases
Systematic name: (7E,9E,11Z,14Z)-(5S,6S)-5,6-epoxyicosa-7,9,11,14-tetraenoate hydrolase
Also called: LTA4 hydrolase; LTA4H; leukotriene A4 hydrolase

Comment:
This is a bifunctional zinc metalloprotease that displays both epoxide hydrolase and aminopeptidase activities [4,6]. It preferentially cleaves tripeptides at an arginyl bond, with dipeptides and tetrapeptides being poorer substrates [6] (see EC 3.4.11.6, aminopeptidase B). It also converts leukotriene A4 into leukotriene B4, unlike EC 3.3.2.10, soluble epoxide hydrolase, which converts leukotriene A4 into 5,6-dihydroxy-7,9,11,14-icosatetraenoic acid [3,4]. In vertebrates, five epoxide-hydrolase enzymes have been identified to date: EC 3.3.2.6 (leukotriene A4 hydrolase), EC 3.3.2.7 (hepoxilin-epoxide hydrolase), EC 3.3.2.9 (microsomal epoxide hydrolase), EC 3.3.2.10 (soluble epoxide hydrolase) and EC 3.3.2.11 (cholesterol-5,6-oxide hydrolase) [5].

Orthologs:
leukotriene-A4 hydrolase (LTA4H, K01254): human LTA4H; budding yeast LAP2; Arabidopsis AT5G13520

History:
EC 3.3.2.6 created 1989, modified 2006

References:
Evans JF et al. Purification and characterisation of leukotriene A4 hydrolase from rat neutrophils. Biochim Biophys Acta 840:43-50 (1985) PMID:3995081
Minami M et al. Molecular cloning of a cDNA coding for human leukotriene A4 hydrolase. Complete primary structure of an enzyme involved in eicosanoid synthesis. J Biol Chem 262:13873-6 (1987) PMID:3654641
Haeggstrom J et al. Leukotriene A4. Enzymatic conversion into 5,6-dihydroxy-7,9,11,14-eicosatetraenoic acid by mouse liver cytosolic epoxide hydrolase. J Biol Chem 261:6332-7 (1986) PMID:3009453
Newman JW et al. Epoxide hydrolases: their roles and interactions with lipid metabolism. Prog Lipid Res 44:1-51 (2005) PMID:15748653
Fretland AJ and Omiecinski CJ. Epoxide hydrolases: biochemistry and molecular biology. Chem Biol Interact 129:41-59 (2000) PMID:11154734
Orning L et al. The bifunctional enzyme leukotriene-A4 hydrolase is an arginine aminopeptidase of high efficiency and specificity. J Biol Chem 269:11269-73 (1994) PMID:8157657
Ohishi N et al. Leukotriene A4 hydrolase in the human lung. Inactivation of the enzyme with leukotriene A4 isomers. J Biol Chem 262:10200-5 (1987) PMID:3038871
